Pathway figure: The Keap1–Nrf2–ARE pathway
Paper: Pathophysiological Mechanisms and Potential Therapeutic Targets in Intracerebral Hemorrhage. Zhiwei Shao, et al. Front Pharmacol. 2019;10:1079. PMC6761372, F3

Caption: The Keap1–Nrf2–ARE pathway. Keap1 is an OS sensor and negatively regulates Nrf2. Once exposed to ROS, the activated Nrf2 translocates to the nucleus, binds to antioxidant response element (ARE), heterodimerizes with one of the small Maf (musculoaponeurotic fibrosarcoma oncogene homolog) proteins, and enhances the upregulation of cytoprotective, antioxidant, anti-inflammatory, and detoxification genes that mediate cell survival.
